Regulon: ZntR regulon
Species: Aeromonas hydrophila subsp. hydrophila ATCC 7966
Database: RegPrecise 3
Biological process: Zinc resistance
Effector: Zinc ion, (Zn2+)
Regulator family: MerR
Regulator locus tag: AHA_0842
Regulog: ZntR - Psychromonadaceae/Aeromonadales
Regulator type: Transcription factor
Regulation mode: activator
Size: 1 genes in 1 operons
Method: comparative genomics reconstruction; positions are relative to the first gene's start codon

Regulated operons:
Operon zntA
  Site: ACCTTGGACTTAACACCAAGGT at -3 (score 6.3)
  zntA (AHA_0629): Lead, cadmium, zinc and mercury transporting ATPase (EC 3.6.3.3) (EC 3.6.3.5)
